MNXR186346: averantin hydroxylase

Reaction: Reduced flavin + O2 + (1'S)-averantin = Flavin + (1'S,5'R)-5'-hydroxyaverantin + H2O
Not balanced or not checked.
Compounds:
- Reduced flavin (MNXM728242; seedM:cpd21035), C12H11N4O2*, charge 0, SMILES [*]N1C2=CC(C)=C(C)C=C2NC2C(=O)NC(=O)N=C21
- O2 (MNXM735438; chebi:15379), O2, charge 0, SMILES O=O
- (1'S)-averantin (MNXM8323; chebi:77899), C20H19O7, charge -1, SMILES CCCCC[C@H](O)C1=C(O)C=C2C(=O)C3=C(C(=O)C2=C1O)C(O)=CC([O-])=C3
- Flavin (MNXM729101; seedM:cpd11630), C12H9N4O2*, charge 0, SMILES [*]N1C2=CC(C)=C(C)C=C2N=C2C(=O)NC(=O)N=C21
- (1'S,5'R)-5'-hydroxyaverantin (MNXM741541; chebi:71536), C20H20O8, charge 0, SMILES C[C@@H](O)CCC[C@H](O)C1=C(O)C=C2C(=O)C3=C(C(=O)C2=C1O)C(O)=CC(O)=C3
- H2O (WATER; mnx:WATER), H2O, charge 0, SMILES [H]O[H]
EC numbers: 1.14.14.116 (averantin hydroxylase)

The same reaction in each source database:
- ModelSEED rxn45521: O2 + Reduced flavin + (1'S)-averantin = H2O + H+ + Flavin + (1'S,5'R)-hydroxyaverantin
